MNXR160902: Phospholipase A2 (14:0/18:2(9Z,12Z)) (phosphatidylcholine)

Reaction: 1-14:0-2-lysophosphatidylcholine (MNXM1091648) + (9Z,12Z)-octadecadienoate (MNXM1108069) = Phosphatidylcholine(14:0/18:2(9Z,12Z)) (MNXM1093707) + H2O (WATER)
Not balanced or not checked.
Compounds:
- 1-14:0-2-lysophosphatidylcholine (MNXM1091648; biggM:1agpc140)
- (9Z,12Z)-octadecadienoate (MNXM1108069; chebi:30245), C18H31O2, charge -1, SMILES CCCCC/C=C\C/C=C\CCCCCCCC(=O)[O-]
- Phosphatidylcholine(14:0/18:2(9Z,12Z)) (MNXM1093707; biggM:pc140182n6)
- H2O (WATER; mnx:WATER), H2O, charge 0, SMILES [H]O[H]

The same reaction in each source database:
- BiGG PLA2PC_MYRS_LNA_c (Phospholipase A2 (14:0/18:2(9Z,12Z)) (phosphatidylcholine)): H+ + Linoleic acid (all cis C18:2) n-6 + 1-14:0-2-lysophosphatidylcholine = H2O H2O + Phosphatidylcholine(14:0/18:2(9Z,12Z))
